Caption: Phosphatidylcholine (PtdCho) metabolic pathway. The choline transporter (CT), mediates the uptake of extracellular choline (Choe) across the plasma membrane (PM). The Kennedy pathway enzymes: choline kinase (CK), converting intracellular choline (Choi) into phosphocholine (PCho); CTP:phosphocholine cytidylyltransferase (CCT), converting PCho and CTP into CDP-Cho; and CDP-choline:1,2-diacylglycerol cholinephosphotransferase (CPT), converting CDP-Cho and diacylglycerol (dAG) into PtdCho and CMP. PtdCho degradation is mediated by phospholipases A, C and D: PL-A2 converts PtdCho into lyso-PtdCho and free fatty acid (FFA); PL-A1 converts Lyso-PtdCho into GPC and FFA; PL-C converts PtdCho into PCho and dAG; and PL-D converts PtdCho into Cho and phosphatidate (PA).
Paper: Transcriptomic and Metabolomic Differentiation of Breast Cancers: Progression and Therapy Response via Magnetic Resonance Spectroscopy and Quantitative Expression Profiling in the Choline pathway. David L. Morse, et al. NMR Biomed. ;22(1):114-127. PMC4130559, Figure 6
Pathway figure: Phosphatidylcholine (PtdCho) metabolic pathway
